A compound

Properties:
- Formula: C30H48N2O4
- Exact mass: 500.3614
- Mol weight: 500.71
- Sequence: 0 (2S,3S)  -3-Methylaspartate  1 Mad  2 Mad  3 Mte  4 Mtd  5 Mak 6 Mtd  7 Mad  8 Man
- Type: PKNRP
- Organism: Streptomyces halstedii
- Gene: 0-3 vinP1 [UP:Q76KY0]; 4 vinP2 [UP:Q76KZ5]; 5-6 vinP3 [UP:Q76KZ4]; 7-8 vinP4 [UP:Q76KZ3]

This compound is Vicenistatin.
KEGG compound C15688

Cross-references:
- CAS: 150999-05-6
- PubChem: 47205014
- KNApSAcK: C00016853
- NIKKAJI: J985.369C
